Benzyl isothiocyanate + H2O <=> Benzylamine + Carbonyl sulfide
KEGG reaction R13783

## Equation
Benzyl isothiocyanate + H2O <=> Benzylamine + Carbonyl sulfide

## Substrate-product pairs
- Benzyl isothiocyanate / Benzylamine (RC03624)

## Pathways
- Glucosinolate metabolism (map00966)
- Biosynthesis of secondary metabolites (map01110)

## Orthologs
- isothiocyanate hydrolase (saxA, K29249)

## Comment
- benzyl isothiocyanate hydrolase

## References
- van den Bosch TJM et al. Functional Profiling and Crystal Structures of Isothiocyanate Hydrolases Found in Gut-Associated and Plant-Pathogenic Bacteria. Appl Environ Microbiol 84:AEM.00478-18 (2018) PMID:29752272
